Pathway figure: Metabolic Modifications, Inflammation, and Cancer Immunotherapy
Paper: Metabolic Modifications, Inflammation, and Cancer Immunotherapy. Sihao Zheng, et al. Front Oncol. 2021;11:703681. PMC8497755, F2
Automatic matches of the figure's words to Homo sapiens gene names (unchecked): MYD88, TLR4, ZDHHC6, IRF3, NOD2, ZDHHC11, STAT3
Automatic matches of the figure's words to Mus musculus gene names (unchecked): Myd88, Tlr4, Zdhhc6, Irf3, Nod2, Zdhhc11, Stat3, Ifna

Caption: The roles of palmitoylation in inflammation. Palmitoylation affects inflammatory response in many ways. MYD88 is palmitoylated by ZDHHC6, facilitating downstream NF-κB inflammation pathway activation by mediating association with IRAF-4. NOD1/2 is palmitoylated by ZDHHC5, which is required for membrane recruitment and downstream signaling. Five palmitoyl-transferases (localized at different cell compartments including ER and Golgi apparatus) positively regulate STING-dependent inflammatory response. The STAT3 palmitoylation–depalmitoylation cycle, catalyzed by DHHC7 and APT2, controls phosphorylation of STAT3 by JAK2 and contributes to STAT3 nuclear translocation, which is essential for IL-17–induced inflammation.
